MNXR136818: sirohydrochlorin ferrochelatase

Reaction: siroheme (MNXM1104857) = Fe (MNXM726710) + sirohydrochlorin (MNXM740871)
Not balanced or not checked.
Compounds:
- siroheme (MNXM1104857; chebi:60052), C42H36FeN4O16, charge -8, SMILES C[C@@]1(CC(=O)[O-])C2=CC3=[N+]4C(=CC5=C(CCC(=O)[O-])C(CC(=O)[O-])=C6C=C7[C@@H](CCC(=O)[O-])[C@](C)(CC(=O)[O-])C8=[N+]7[Fe-2]4(N2C(=C8)[C@H]1CCC(=O)[O-])N56)C(CCC(=O)[O-])=C3CC(=O)[O-]
- Fe (MNXM726710; chebi:18248), Fe, charge 0, SMILES [Fe]
- sirohydrochlorin (MNXM740871; chebi:58351), C42H38N4O16, charge -8, SMILES C[C@@]1(CC(=O)[O-])/C2=C/C3=C(CC(=O)[O-])C(CCC(=O)[O-])=C(/C=C4\N=C(/C=C5\N/C(=C\C(=N2)[C@H]1CCC(=O)[O-])[C@@](C)(CC(=O)[O-])[C@@H]5CCC(=O)[O-])C(CC(=O)[O-])=C4CCC(=O)[O-])N3

The same reaction in each source database:
- ModelSEED rxn12221 (sirohydrochlorin ferrochelatase; SHCHF): Fe + Sirohydrochlorin = 2 H+ + Siroheme
